GCHFR (GTP cyclohydrolase I feedback regulator)
Signalling relations curated in SPIKE. Organism: Homo sapiens.

- Interacts with: GCH1 (Y2H) [PMID 16696853, 17145710]